FOSL1 (Homo sapiens): relations recorded in PhosphoSitePlus

FOSL1 has its phosphorylation controlled by PRKCD [PMID 17371847, 27816489]; PRKCQ [PMID 17371847, 20068231, 21712546, 21822309, 22286759, 22617229 and 3 more].